Text mining of the figure suggests these Homo sapiens genes: NUP133, NUP85, CASZ1

Caption: Components of the Legume SYM Signaling Pathway.The SYM pathway shared between AM and rhizobial symbioses consists of seven proteins: a receptor-like kinase encoded by SYMRK/DMI2 (; ); putative cation channels encoded by the highly homologous genes CASTOR and POLLUX/DMI1 (; ); nuclear porins, encoded by NUP85 and NUP133 (; ); a calcium/calmodulin-dependent kinase encoded by CCAMK/DMI3 (; ); and a protein encoded by CYCLOPS (IPD3) (; ). SYMRK, CASTOR, POLLUX, NUP85, and NUP133 are required for Ca2+ spiking, an early response of root hairs to Nod factor application and to approaching AM fungi (). The calcium/calmodulin-dependent kinase CCAMK/DMI3 is thought to decipher the calcium signals (DMI3) (; ; ). CYCLOPS (IPD3) interacts with CCAMK, serves as a phosphorylation substrate for CCAMK (; ), and is required for mycorrhizal colonization (). The proteins shown in boldface were investigated in this study.
Paper: Arbuscular Mycorrhiza–Specific Signaling in Rice Transcends the Common Symbiosis Signaling Pathway. Caroline Gutjahr, et al. Plant Cell. 2008 Nov;20(11):2989-3005. PMC2613669, Figure 1
Pathway figure: Arbuscular Mycorrhiza–Specific Signaling in Rice Transcends the Common Symbiosis Signaling Pathway
